hypothetical protein (PA3140)

Organism: Pseudomonas aeruginosa PAO1
Location: Unknown
General function: DNA repair
Specific function: DNA binding